Text mining of the figure suggests these Homo sapiens genes: LRRK2, TP53, TP63, TP73, CDKN2A, H3P10, CDKN1A, TCEAL1, NSG1, H3P16

Caption: Role of LRRK2 kinase inhibitor in inducing cellular senescence during the progression of Parkinson's disease. A schematic representation of the findings of this study. The LRRK2 kinase inhibitor mitigates rotenone-induced cellular senescence, impaired autophagy-lysosomal pathway, and enhanced α-synuclein aggregation in the dopaminergic neurons.
Paper: LRRK2 Kinase Inhibitor Rejuvenates Oxidative Stress-Induced Cellular Senescence in Neuronal Cells. Dong Hwan Ho, et al. Oxid Med Cell Longev. 2021;2021:9969842. PMC8282384, F7
Pathway figure: LRRK2 Kinase Inhibitor Rejuvenates Oxidative Stress-Induced Cellular Senescence in Neuronal Cells
